Organism: Escherichia coli O127:H6 (strain E2348/69 / EPEC)

Sub-pathway: NAD(+) from deamido-NAD(+) (ammonia route)
Step 1 of 1: NH(3)-dependent NAD(+) synthetase, gene nadE (E2348C_1868), UniProt B7USC1, EC 6.3.1.5
  deamido-NAD(+) + NH4(+) + ATP = AMP + diphosphate + NAD(+) + H(+) [RHEA:21188]
  Function: Catalyzes the ATP-dependent amidation of deamido-NAD to form NAD. Uses ammonia as a nitrogen source.
  Evidence for the pathway: by sequence model

Sub-pathway: nicotinate D-ribonucleotide from nicotinate
Step 1 of 1: Nicotinate phosphoribosyltransferase, gene pncB (E2348C_0924), UniProt B7UN17, EC 6.3.4.21
  5-phospho-alpha-D-ribose 1-diphosphate + nicotinate + ATP + H2O = nicotinate beta-D-ribonucleotide + ADP + phosphate + diphosphate [RHEA:36163]
  Evidence for the pathway: by sequence model

Sub-pathway: quinolinate from iminoaspartate
Step 1 of 1: Quinolinate synthase, gene nadA (E2348C_0627), UniProt B7ULM3, EC 2.5.1.72
  iminosuccinate + dihydroxyacetone phosphate => quinolinate + phosphate + 2 H2O + H(+) [RHEA:25888]
  Cofactors: [4Fe-4S] cluster
  Location: Cytoplasm
  Function: Catalyzes the condensation of iminoaspartate with dihydroxyacetone phosphate to form quinolinate.
  Evidence for the pathway: by sequence model

Pathway: NAD(+) biosynthesis (cofactor biosynthesis) in Escherichia coli O127:H6 (strain E2348/69 / EPEC).
